De novo transcriptome and tissue-specific gene expression analysis in three types of barley following exploring the mechanism of quercetin content in purple barley (Hordeum vulgare)
De novo transcriptome and tissue-specific gene expression analysis in three types of barley following exploring the mechanism of quercetin content in purple barley (Hordeum vulgare). Md. Mahmudul Hasan, et al. BMC Plant Biol. 2026;26(NA). PMC13001208, F12

KEGG pathway enrichment analysis of flavonoid biosynthesis pathway related genes in barley
